EC 1.16.3.1: ferroxidase (BRENDA) (part 4 of 6)
Reaction: 4 Fe(II) + 4 H+ + O2 = 4 Fe(III) + 2 H2O

Protein in Escherichia coli: bfr (P0ABD3) (strain JM109 and strain BL21(DE3)pLysS) [Lawson 2009]; cueO (P36649) [Singh 2011]
Substrates and products in Escherichia coli: 4 Fe(II) + 4 H+ + O2 -> 4 Fe(III) + 2 H2O (Cu(II) stimulated Fe(II) oxidase activity. The enzyme also oxidizes Cu+ and is required for copper homeostasis in Escherichia coli) [Singh 2011]
Metals and ions in Escherichia coli: Cu+ (Cu(I) coordinates to a flexible, methionine-rich sequence) [Singh 2011]; Cu2+ (stimulates Fe(II) oxidase activity) [Singh 2011]
Inhibitors (-) in Escherichia coli: Zn2+ (50 Zn2+ ions per bacterioferritin blocked binding of Fe2+) [Lawson 2009]; Ag+ (strongly inhibits CueO oxidase activities in vitro) [Singh 2011]
KM in Escherichia coli: 0.12 mM for Fe(II) (pH 5.0, 23 °C, wild-type enzyme) [Singh 2011]; 0.135 mM for Fe(II) (pH 5.0, 23 °C, mutant enzyme M358S/M361S/M362S/M364S/M366S) [Singh 2011]
kcat in Escherichia coli: 1.7 s-1 for Fe(II) (pH 5.0, 23 °C, mutant enzyme M358S/M361S/M362S/M364S/M366S) [Singh 2011]; 3.9 s-1 for Fe(II) (pH 5.0, 23 °C, wild-type enzyme) [Singh 2011]
Expression in Escherichia coli: up-regulated (CueO is only expressed when copper ions are present) [Singh 2011]
Variants in Escherichia coli: W133F (protein is lesser sensitive to Fe2+ than wild-type protein) [Lawson 2009]; W35F (fluorescence spectrum is blunted compared to wild-type protein) [Lawson 2009]; W35F/W133F (oxidation of Fe2+ to Fe3+ is slightly reduced) [Lawson 2009]; C500S (mutation leads to loss of the T1 copper) [Singh 2011]; M358S/M361S/M362S/M364S/M366S (mutation leads to an about 4fold reduction in kcat for Cu(I) oxidation) [Singh 2011]
Subunits in Escherichia coli: 24-mer (BFR consists of 24 identical subunits arranged as 12 subunit dimers, each dimer contains a ferroxidase center, X-ray diffraction) [Lawson 2009]
pH optimum in Escherichia coli: 5 (assay at) [Singh 2011]
Temperature optimum in Escherichia coli: 23 °C (assay at) [Singh 2011]
Crystal structure in Escherichia coli: hanging drop method, crystal structure of CueO at 1.1 A with the 45-residue methionine-rich segment fully resolved, revealing an N-terminal helical segment with methionine residues juxtaposed for Cu(I) ligation and a C-terminal highly mobile segment rich in methionine and histidine residues. Structures of CueO with a C500S mutation, and CueO with six methionines changed to serine [Singh 2011]
Cloning in Escherichia coli: expressed in Escherichia coli to create mutants by site-directed mutagenesis [Lawson 2009]
Names used in Escherichia coli: BFR [Lawson 2009]; ferroxidase center of bacterioferritin [Lawson 2009]; multicopper oxidase CueO [Singh 2011]

Protein in Mycobacterium tuberculosis: studied in [Khare 2011]; mmcO (I6WZK7) [Rowland 2013]
Natural substrates and products in Mycobacterium tuberculosis: Fe(II) + 4 H+ + O2 -> Fe(III) + 2 H2O [Rowland 2013]
Substrates and products in Mycobacterium tuberculosis: 4 Fe2+ + 4 H+ + O2 -> 4 Fe3+ + 2 H2O [Khare 2011]
Metals and ions in Mycobacterium tuberculosis: copper (four copper ions are coordinated in two centers comprise the multicopper oxidase active site) [Rowland 2013]
Function in Mycobacterium tuberculosis: malfunction (deletion of the rv0846c gene increases the susceptibility of Mycobacterium tuberculosis to copper at least 10fold) [Rowland 2013]; physiological function (multicopper oxidase is required for copper resistance in Mycobacterium tuberculosis) [Rowland 2013]
Expression in Mycobacterium tuberculosis: up-regulated (expression of the mmcO gene is increased by copper) [Rowland 2013]
Localisation in Mycobacterium tuberculosis: membrane (membrane associated probably by lipidation after export across the inner membrane by the twin-arginine translocation system) [Rowland 2013]
Source tissue in Mycobacterium tuberculosis: cell lysate [Rowland 2013]
Variants in Mycobacterium tuberculosis: a truncated protein (having 1-167 amino acids, molecular weight ,18 kDa) is generated: The truncated protein shows a 3.5fold reduction in the oxidation rate of Fe(II). Lack of C-terminus has an impact of the stability of the protein. Truncated BfrB starts unfolding on exposure to even a very low temperature of 30°C whereas the native protein remains almost unaffected till 50°C before denaturing rapidly [Khare 2011]; C35A (putative lipidation site is dispensable for MmcO activity: mutation shows only minor impact on enzymatic activity) [Rowland 2013]; C486A (cysteine 486 is required for MmcO activity. Mutation results in inactive Rv0846c protein which does not protect Mycobacterium tuberculosis against copper stress) [Rowland 2013]
Subunits in Mycobacterium tuberculosis: x * 56000, SDS-PAGE [Rowland 2013]
Molecular weight in Mycobacterium tuberculosis: 56000 Da (SDS-PAGE) [Rowland 2013]
Thermal stability in Mycobacterium tuberculosis: 30 °C (truncated BfrB starts unfolding on exposure to even a very low temperature of 30°C whereas the native protein remains almost unaffected till 50°C before denaturing rapidly) [Khare 2011]
Crystal structure in Mycobacterium tuberculosis: determined at 3 A. The crystallographic data implicate the importance of the extended C-terminal region in the iron entry from the three-fold channels to the ferroxidase centre and making iron more readily accessible for the oxidation [Khare 2011]
Cloning in Mycobacterium tuberculosis: expressed in Escherichia coli [Khare 2011]
Purification in Mycobacterium tuberculosis: using NH4SO4 precipitation and gel filtration [Khare 2011]
Names used in Mycobacterium tuberculosis: bacterioferritin B [Khare 2011]; BfrB [Khare 2011]; MmcO [Rowland 2013]; multicopper oxidase [Rowland 2013]; mycobacterial multicopper oxidase [Rowland 2013]; Rv0846c [Rowland 2013]

Protein in Gallus sp.: chicken [Starcher 1966, Disilvestro 1985, Calabrese 1988, Hilewicz-Grabska 1988, Musci 1990, Musci 1999]
Natural substrates and products in Gallus sp.: Fe2+ + H+ + O2 -> Fe3+ + H2O [Starcher 1966, Disilvestro 1985, Calabrese 1988, Hilewicz-Grabska 1988, Musci 1990, Musci 1999]
Substrates and products in Gallus sp.: p-phenylenediamine + Fe2+ + O2 -> ? [Starcher 1966, Disilvestro 1985, Calabrese 1988, Hilewicz-Grabska 1988, Musci 1990, Musci 1999]; N,N'-dimethyl-p-phenylenediamine + Fe2+ + O2 -> ? [Disilvestro 1985]; only ceruloplasmin capable of complete reoxidation by oxygen [Calabrese 1988]
Metals and ions in Gallus sp.: Cu2+ [Starcher 1966, Disilvestro 1985, Hilewicz-Grabska 1988, Musci 1990, Musci 1999]
Inhibitors (-) in Gallus sp.: Sodium azide (amine oxidase activity is sensitive to inhibition by sodium azide) [Disilvestro 1985]
KM in Gallus sp.: 1.1 mM for p-phenylenediamine [Starcher 1966]; 0.06 mM for N,N'-dimethyl-p-phenylenediamine [Disilvestro 1985]; 1.12 mM for p-phenylenediamine [Disilvestro 1985, Hilewicz-Grabska 1988]; 0.085 mM for p-phenylenediamine [Musci 1990]; 0.13 mM for Fe2+ [Musci 1990]
Source tissue in Gallus sp.: serum [Starcher 1966, Disilvestro 1985]
Subunits in Gallus sp.: monomer (1 * 130000, SDS-PAGE) [Disilvestro 1985]; monomer (1 * 140000, SDS-PAGE) [Calabrese 1988]; monomer [Hilewicz-Grabska 1988]
Molecular weight in Gallus sp.: 158000 Da (sedimentation velocity experiments) [Starcher 1966]; 124000 Da (gel filtration) [Disilvestro 1985]; 130000 Da (1 * 130000, SDS-PAGE) [Disilvestro 1985]; 140000 Da (nonreducing SDS-PAGE) [Calabrese 1988]; 114900 Da (amino acid composition) [Hilewicz-Grabska 1988]
pH optimum in Gallus sp.: 6.8 [Calabrese 1988]
Storage in Gallus sp.: 4°C, 0.5 M sodium phosphate buffer, pH 7.0, retains catalytic activity for at least 3 weeks [Disilvestro 1985]

Protein in Sus scrofa: pig, porcine [Starcher 1966, Mukasa 1967, Nakagawa 1972, Dooley 1981, Hilewicz-Grabska 1988]; hog; pig, porcine [Frieden 1976]; studied in [Calabrese 1981, Disilvestro 1985, Kovar 1988]
Natural substrates and products in Sus scrofa: Fe2+ + H+ + O2 -> Fe3+ + H2O [Starcher 1966, Mukasa 1967, Nakagawa 1972, Frieden 1976, Calabrese 1981, Dooley 1981, Disilvestro 1985, Hilewicz-Grabska 1988, Kovar 1988]
Substrates and products in Sus scrofa: p-phenylenediamine + Fe2+ + O2 -> ? [Starcher 1966, Mukasa 1967, Frieden 1976, Disilvestro 1985, Hilewicz-Grabska 1988]; ascorbate + Fe2+ + O2 -> ? [Mukasa 1967, Frieden 1976]; ascorbate oxidase EC 1.10.3.3 activity [Mukasa 1967]; o-dianisidine + Fe2+ + O2 -> ? [Hilewicz-Grabska 1988]; Fe2+ + H+ + O2 -> Fe3+ + H2O [Kovar 1988]
KM in Sus scrofa: 0.43 mM for o-Dianisidine [Hilewicz-Grabska 1988]; 1.19 mM for p-phenylenediamine [Hilewicz-Grabska 1988]
Specific activity in Sus scrofa: 1.15 µmol/min/mg (o-dianisidine as substrate) [Hilewicz-Grabska 1988]; 5.72 µmol/min/mg (p-phenylenediamine as substrate) [Hilewicz-Grabska 1988]
Source tissue in Sus scrofa: serum [Starcher 1966, Mukasa 1967, Nakagawa 1972, Frieden 1976, Calabrese 1981, Disilvestro 1985, Kovar 1988]; blood [Nakagawa 1972, Frieden 1976, Dooley 1981, Hilewicz-Grabska 1988, Kovar 1988]; plasma [Nakagawa 1972, Frieden 1976, Calabrese 1981, Hilewicz-Grabska 1988]
Subunits in Sus scrofa: monomer [Frieden 1976, Calabrese 1981, Dooley 1981, Disilvestro 1985, Hilewicz-Grabska 1988]
Molecular weight in Sus scrofa: 150000 Da [Frieden 1976]; 120000 Da [Calabrese 1981]; 130000 Da [Calabrese 1981, Hilewicz-Grabska 1988]
Application in Sus scrofa: analysis enzyme can be used in analytical biochemistry, especially for the construction of enzyme sensors, enzymes immobilized in enzyme-containing membranes coating oxygen sensitive electrodes and serve for a specific amperometric determination of their substrates in biological materials [Kovar 1988]
Organism in Sus scrofa: pig, porcine [Kovar 1988]
Specific activity (µmol/min/mg) in Sus scrofa: 1.25 [Kovar 1988]

Protein in Streptococcus pyogenes: dpr (Q99YU7) [Haikarainen 2010a]; studied in [Haikarainen 2010b]
Natural substrates and products in Streptococcus pyogenes: Dps proteins oxidize Fe2+ to Fe3+ using 12 ferroxidase centers, each of them located at a dimer interface [Haikarainen 2010b]
Substrates and products in Streptococcus pyogenes: Dpr is also able to bind zinc as an oxidation stable replacement for iron, metal complex binding structure, formation of a di-zinc center, a third zinc ion is found on the surface of the protein, overview [Haikarainen 2010b]
Function in Streptococcus pyogenes: physiological function (binding and oxidization of iron, thus preventing the formation of harmful reactive oxygen species) [Haikarainen 2010a]; physiological function (Dps proteins contain a ferroxidase site that binds and oxidizes iron, thereby consuming H2O2 and preventing hydroxyl radical formation by Fenton reaction. Dps proteins oxidize Fe2+ to Fe3+ using 12 ferroxidase centers, each of them located at a dimer interface) [Haikarainen 2010b]
Variants in Streptococcus pyogenes: D66A (site-directed mutagenesis in the active-site reveals a dramatic decrease in iron incorporation) [Haikarainen 2010a]; D77A (site-directed mutagenesis in the active-site reveals a dramatic decrease in iron incorporation) [Haikarainen 2010a]; E81A (site-directed mutagenesis in the active-site reveals a dramatic decrease in iron incorporation) [Haikarainen 2010a]; H50A (site-directed mutagenesis in the active-site reveals a dramatic decrease in iron incorporation) [Haikarainen 2010a]; H62A (site-directed mutagenesis in the active-site reveals a dramatic decrease in iron incorporation) [Haikarainen 2010a]
Subunits in Streptococcus pyogenes: dodecamer (bending magnet macromolecular crystallography) [Haikarainen 2010a]; dimer (Dps proteins structure comparisons, overview) [Haikarainen 2010b]
Crystal structure in Streptococcus pyogenes: determination of the crystal structure of Streptococcus pyogenes Dpr in iron-free and iron-bound form at 2.0 and 1.93 A resolution, respectively [Haikarainen 2010a]; purified recombinant Dpr in complex with Zn2+, hanging drop vapour diffusion method, protein in 1 M succinic acid, 5% 2-propanol, and 1% w/v PEG 2000 MME, X-ray diffraction structure determination and analysis at 2.1 A resolution [Haikarainen 2010b]
Cloning in Streptococcus pyogenes: expressed in Escherichia coli [Haikarainen 2010a]; recombinant expression in Escherichia coli [Haikarainen 2010b]
Purification in Streptococcus pyogenes: recombinant enzyme from Escherichia coli [Haikarainen 2010b]
Names used in Streptococcus pyogenes: Dpr (DNA-binding protein from starved cells) [Haikarainen 2010a]; Dpr [Haikarainen 2010b]; Dps (i.e. DNA-binding proteins from starved cells) [Haikarainen 2010b]; Dps-like peroxide resistance protein [Haikarainen 2010b]

Protein in Thermosynechococcus vestitus: dpsA (Q8DL82) (two Dps proteins, DpsA-Te and Dps-Te, encoded by the two genes tll2470 and tll0614 or dpsA-Te and dps-Te, respectively) [Alaleona 2010]
Reaction and mechanism in Thermosynechococcus vestitus: 4 Fe(II) + 4 H+ + O2 = 4 Fe(III) + 2 H2O (reaction mechanism, overview. Two reaction steps: 1. 2 Fe2+ O2 + 2 H+ = 2 Fe3+ + H2O2 and 2. H2O2 + 2 Fe2+ + 2 H+ = 2 Fe3+ + 2 H2O. The second step is rate-limiting) [Alaleona 2010]
Natural substrates and products in Thermosynechococcus vestitus: 4 Fe2+ + 4 H+ + O2 -> 4 Fe3+ + 2 H2O [Alaleona 2010]
Metals and ions in Thermosynechococcus vestitus: Zn2+ (DpsA-Te contains two Zn2+ bound at the ferroxidase center. The latter Zn2+ is displaced by incoming iron, such that Zn(II)-Fe(III) complexes are formed upon oxidation) [Alaleona 2010]
KM in Thermosynechococcus vestitus: iron oxidation and incorporation kinetics, overview [Alaleona 2010]
Function in Thermosynechococcus vestitus: DpsA-Te ows a unique substitution of a metal ligand at the A-site, i.e. His78 in place of the canonical Asp, and a His164 in place of a hydrophobic residue at a metal-coordinating distance in the B-site. In contrast to the typical behavior of Dps proteins, where Fe2+ oxidation by H2O2 is about 100fold faster than by O2, in DpsA-Te the ferroxidation efficiency of O2 is very high and resembles that of H2O2. DpsA-Te contains two Zn2+ bound at the ferroxidase center. The latter Zn2+ is displaced by incoming iron, such that Zn(II)-Fe(III) complexes are formed upon oxidation [Alaleona 2010]; physiological function (DpsA-Te can protect DNA molecules against Fe(II)-mediated and H2O2-mediated damage. Dps-Te and DpsA-Te, together with ferritin, play an important role in alleviating the toxic effects of reactive oxygen species, physiological basis of the coexistence of two Dps proteins in the organism, overview) [Alaleona 2010]
Localisation in Thermosynechococcus vestitus: thylakoid membrane (possible localization of the protein at the thylakoid membranes due to presence of a long hydrophobic N-terminal tail) [Alaleona 2010]
Subunits in Thermosynechococcus vestitus: dodecamer (12 * 20900, about, sequence calculation, three-dimensional structure analysis of DspA-Te, the subunits forming the pores at the ferritin-like interfaces have a slightly different orientation with respect to the three-fold symmetry axes than in the other Dps structures, overview. DpsA-Te ferroxidase center is unique, owing to the presence of a His78 in place of the canonical Asp metal ligand) [Alaleona 2010]
Molecular weight in Thermosynechococcus vestitus: 20900 Da (12 * 20900, about, sequence calculation, three-dimensional structure analysis of DspA-Te, the subunits forming the pores at the ferritin-like interfaces have a slightly different orientation with respect to the three-fold symmetry axes than in the other Dps structures, overview. DpsA-Te ferroxidase center is unique, owing to the presence of a His78 in place of the canonical Asp metal ligand) [Alaleona 2010]
pH optimum in Thermosynechococcus vestitus: 7 (assay at) [Alaleona 2010]
Temperature optimum in Thermosynechococcus vestitus: 20 °C (standard assay at) [Alaleona 2010]
Temperature range in Thermosynechococcus vestitus: 10-50 °C (assay range) [Alaleona 2010]
pH stability in Thermosynechococcus vestitus: 2-7 (at pH 2.0, the enzyme structure is stable at room temperature, but completely and irreversibly degenerates at 75-80°C) [Alaleona 2010]
Thermal stability in Thermosynechococcus vestitus: 100 °C (completely stable at pH 3.0-7.0, but complete and irreversibe degeneration at 75-80°C) [Alaleona 2010]
Crystal structure in Thermosynechococcus vestitus: purified recombinant getagged DpsA-Te, 0.001 ml of 10 mg/ml protein in 20 mM Tris-HCl, pH 7.5, is mixed with 0.001 ml of reservoir solution containing 12% w/v PEG 8000 in 0.1 m MES, pH 6.0, 2 weeks, X-ray diffraction structure determination and analysis at 2.4 A resolution, molecular replacement [Alaleona 2010]
Cloning in Thermosynechococcus vestitus: gene tll2470 or dpsA-Te, expression as soluble His-tagged protein in Escherichia coli strain BL21(DE3) [Alaleona 2010]
Purification in Thermosynechococcus vestitus: recombinant His-tagged protein from Escherichia coli strain BL21(DE3) by heat treatment at 75°C for 10 min, dialysis, anion exchange chromatography, and affinity chromatography, followed by cleavage of the His-tag [Alaleona 2010]
Names used in Thermosynechococcus vestitus: Dps-Te [Alaleona 2010]; DpsA [Alaleona 2010]; DpsA-Te [Alaleona 2010]

Protein in Anser sp.: goose [Hilewicz-Grabska 1988]
Natural substrates and products in Anser sp.: Fe2+ + H+ + O2 -> Fe3+ + H2O [Hilewicz-Grabska 1988]
Substrates and products in Anser sp.: possesses superoxide dismutase activity [Hilewicz-Grabska 1988]; o-dianisidine + Fe2+ + O2 -> ? [Hilewicz-Grabska 1988]; p-phenylenediamine + Fe2+ + O2 -> ? [Hilewicz-Grabska 1988]
Metals and ions in Anser sp.: Cu2+ [Hilewicz-Grabska 1988]
KM in Anser sp.: 0.053 mM for p-phenylenediamine [Hilewicz-Grabska 1988]; 0.15 mM for o-Dianisidine [Hilewicz-Grabska 1988]; 0.64 mM for p-phenylenediamine [Hilewicz-Grabska 1988]; 0.76 mM for o-Dianisidine [Hilewicz-Grabska 1988]
Specific activity in Anser sp.: 0.29 µmol/min/mg (p-phenylenediamine as substrate) [Hilewicz-Grabska 1988]; 3.29 µmol/min/mg (o-dianisidine as substrate) [Hilewicz-Grabska 1988]
Source tissue in Anser sp.: blood [Hilewicz-Grabska 1988]; plasma [Hilewicz-Grabska 1988]
Subunits in Anser sp.: monomer (1 * 121300, SDS-PAGE) [Hilewicz-Grabska 1988]
Molecular weight in Anser sp.: 113000 Da (amino acid composition) [Hilewicz-Grabska 1988]; 114900 Da [Hilewicz-Grabska 1988]; 121300 Da (gel filtration) [Hilewicz-Grabska 1988]
pH optimum in Anser sp.: 5 (o-dianisidine as substrate) [Hilewicz-Grabska 1988]; 5.8 (p-phenylenediamine as substrate) [Hilewicz-Grabska 1988]

Protein in Candida albicans: studied in [Ziegler 2011]
Natural substrates and products in Candida albicans: 4 Fe2+ + 4 H+ + O2 -> 4 Fe3+ + 2 H2O [Ziegler 2011]; the Fe-uptake proteins Fet31 and Fet34 support a mechanism of Fe-trafficking that involves channelling of the CaFet34-generated Fe3+ directly to CaFtr1 for transport into the cytoplasm [Ziegler 2011]
Substrates and products in Candida albicans: enzymatic activity of sFet34 towards ferrous iron is determined by quantifying the velocity of O2 uptake using standard O2-electrode protocols [Ziegler 2011]
Metals and ions in Candida albicans: Cu2+ (Fet31 and Fet34 contain a type 3 Cu2+ pair known as the binuclear Cu-cluster, recombinant soluble Fet34 contains a full complement of 4 Cu atoms per molecule) [Ziegler 2011]
KM in Candida albicans: Michaelis-Menten kinetics and steady-state turnover of Fe2+, overview [Ziegler 2011]; 0.0079 mM for Fe2+ (recombinant wild-type CaFet34, pH not specified in the publication, temperature not specified in the publication) [Ziegler 2011]; 0.0108 mM for Fe2+ (recombinant E184A mutant CaFet34, pH not specified in the publication, temperature not specified in the publication) [Ziegler 2011]; 1.43 mM for Fe2+ (recombinant E184A/D408A mutant CaFet34, pH not specified in the publication, temperature not specified in the publication) [Ziegler 2011]
kcat in Candida albicans: 0.07 s-1 for Fe2+ (recombinant E184A/D408A mutant CaFet34, pH not specified in the publication, temperature not specified in the publication) [Ziegler 2011]; 0.74 s-1 for Fe2+ (recombinant E184A mutant CaFet34, pH not specified in the publication, temperature not specified in the publication) [Ziegler 2011]; 1.06 s-1 for Fe2+ (recombinant wild-type CaFet34, pH not specified in the publication, temperature not specified in the publication) [Ziegler 2011]
Function in Candida albicans: protein localization patterns and metal-enzyme complexes of Candida albicans wild-type and mutant enzymes compared to Saccharomyces cerevisiae enzymes, overview [Ziegler 2011]; physiological function (the two ferroxidases are likely involved in high-affinity Fe-uptake in Candida albicans, Fet31 and Fet34, both support Fe-uptake along with an Ftr1 protein, either from Candida albicans or from Saccharomyces cerevisiae. CaFtr1 and not CaFtr2 is required for the virulence of the pathogen) [Ziegler 2011]
Localisation in Candida albicans: plasma membrane (Fet31 and Fet34, both localize to the yeast plasma membrane) [Ziegler 2011]
Variants in Candida albicans: E184A (a Fet34 mutant, that shows altered kinetics compared to the wild-type enzyme) [Ziegler 2011]; E184A/D408A (a Fet34 mutant, that shows altered kinetics compared to the wild-type enzyme) [Ziegler 2011]
Cloning in Candida albicans: functional expression of Fet31 and Fet34 C-terminally fused to YFP or CFP in Saccharomyces cerevisiae enzyme ScFet3p-deficient strain plasma membrane, functional complementation. Other Fet proteins, e.g. CaFet33, from Candida albicans fail to complement the Saccharomyces cerevisiae mutant due to false localization at the vacuolar membrane [Ziegler 2011]
Purification in Candida albicans: recombinant Fet31 and Fet34 from Saccharomycs cerevisiae by glycosidase EndoH treatment and anion exchange chromatography [Ziegler 2011]

Protein in Chlorobaculum tepidum: ftn (Q8KBP5) (i.e. Chlorobaculum tepidum) [Brito 2014]
Natural substrates and products in Chlorobaculum tepidum: 4 Fe(II) + 4 H+ + O2 -> 4 Fe(III) + 2 H2O [Brito 2014]
Substrates and products in Chlorobaculum tepidum: 4 Fe(II) + 4 H+ + O2 -> 4 Fe(III) + 2 H2O (recombinant Chlorobium tepidum ferritin is able to oxidize iron using ferroxidase activity) [Brito 2014]
Inhibitors (-) in Chlorobaculum tepidum: GdnHCl (recombinant wild-type rCtFtn and mutant A19Y are stable at up to 2 M GdnHCl. At 2.5 M GdnHCl both proteins start to loose structural stability) [Brito 2014]; Zn2+ [Brito 2014]
KM in Chlorobaculum tepidum: kinetics of Fe(II) oxidation of wild-type and mutant enzymes [Brito 2014]
Function in Chlorobaculum tepidum: metabolism (the initial step in the iron store mechanism occurs when the Fe(II) is oxidize to Fe(III) at the ferroxidase center (FC) found in the H-chain from mammalian ferritins, bacterial ferritins and Bfr subunits) [Brito 2014]; the recombinant Chlorobium tepidum ferritin (rCtFtn) has an unusual C-terminal region composed of 12 histidine residues, as well as aspartate and glutamate residues. These residues act as potential metal ion ligands, and the rCtFtn homology model predicts that this region projects inside the protein cage. The rCtFtn also lacks a conserved Tyr residue in position 19. The C-terminal region plays an important role in the activity of the ferroxidase center and the stability of rCtFtn. Homology modeling of the subunit of rCtFtn shows that the protein acquires the typical 5 alpha-helix bundle observed for other ferritin subunits [Brito 2014]; physiological function (the recombinant Chlorobium tepidum ferritin (rCtFtn) is able to oxidize iron with a moderate ferroxidase activity) [Brito 2014]
Variants in Chlorobaculum tepidum: A19Y (site-directed mutagenesis, introduction of a stop codon at position 166 and replacment of Ala19 by a Tyr residue. The mutant is able to bind, oxidize and store iron, and its activity is inhibited by Zn(II) as described for other ferritins. The mutant enzymes shows reduced activity and protein stability compared to the wild-type enzyme) [Brito 2014]; deletion of 38 amino acid of the C-terminal region of rCtFtn decreases the enzyme stability [Brito 2014]
pH optimum in Chlorobaculum tepidum: 7 (assay at) [Brito 2014]
Temperature optimum in Chlorobaculum tepidum: 22 °C (assay at room temperature) [Brito 2014]
Cloning in Chlorobaculum tepidum: gene ftn, sequence comparisons, recombinant expression of wild-type enzyme and mutant A19Y in Escherichia coli strain BL21(DE3) [Brito 2014]
Names used in Chlorobaculum tepidum: CT1740 [Brito 2014]; CtFtn [Brito 2014]; ferritin [Brito 2014]; Ftn [Brito 2014]; cf. EC 1.16.3.2 [Brito 2014]

Protein in Acidomyces acidophilus: M9PLY0 [Boonen 2014]
Natural substrates and products in Acidomyces acidophilus: 4 Fe(II) + 4 H+ + O2 -> 4 Fe(III) + 2 H2O [Boonen 2014]
Substrates and products in Acidomyces acidophilus: AaMco1 has ferroxidase activity. AaMco1 is also able to oxidize the N,N-dimethyl-pphenylenediamine dihydrochloride (DMPPDA) compound. Ferroxidase activity of the purified protein is measured by the ferrozine assay. No activity with 2,2'-azinobis(3-ethylbenzthiazoline-6-sulfonate) (ABTS), 2,6-dimethoxyphenol, and 2-L-ascorbic acid [Boonen 2014]
Metals and ions in Acidomyces acidophilus: Cu2+ (a multicopper oxidase, dependent on copper for catalytic activity, sequence motifs for copper binding sites, overview) [Boonen 2014]
KM in Acidomyces acidophilus: 0.04 mM for Fe(II) (recombinant wild-type enzyme, pH 5.0, 25°C) [Boonen 2014]
Specific activity in Acidomyces acidophilus: 0.69 µmol/min/mg (purified recombinant N-terminally truncated enzyme mutant, pH 5.0, 25°C) [Boonen 2014]; 0.702 µmol/min/mg (purified recombinant wild-type enzyme, pH 5.0, 25°C) [Boonen 2014]
Function in Acidomyces acidophilus: evolution (in addition to the classical classification, another cluster containing AaMco1 and filamentous ascomycete hypothetical proteins, putative multicopper oxidases (MCOs) or proteins called ascorbate oxidases is identified on the basis of sequence similarity. This group is named ascomycete MCOs. Neighbor joining tree of multicopper oxidase amino acid sequences, phylogenetic analysis, overview) [Boonen 2014]
Localisation in Acidomyces acidophilus: membrane (no predicted signal peptide, but a putative N-terminal transmembrane helix, from amino acid 61-83, is predicted from the enzyme sequence. AaMco1 presents a predicted N-terminal transmembrane helix and lacks the COOH-terminal transmembrane domain common to ferroxidases) [Boonen 2014]
Variants in Acidomyces acidophilus: construction of a truncated enzyme mutant by deletion of the first 83 amino acids containing the putative N-terminal transmembrane helix in order to obtain a soluble protein. Expression of the DELTA-N-truncated protein leads to the production of an insoluble protein that presents a molecular weight estimated at 75 kDa. The truncated protein loses the N-terminal His-tag during or after renaturation step but retains to keep the expected molecular weight, the truncated enzyme shows slightly reduced activity compared to wild-type [Boonen 2014]
Subunits in Acidomyces acidophilus: AaMco1 presents a predicted N-terminal transmembrane helix and lacks the COOH-terminal transmembrane domain common to ferroxidases, structure comparisons, overview [Boonen 2014]
pH optimum in Acidomyces acidophilus: 5 (assay at) [Boonen 2014]
Temperature optimum in Acidomyces acidophilus: 25 °C (assay at) [Boonen 2014]
Cloning in Acidomyces acidophilus: gene Mco1, detailed sequence comparisons and phylogenetic analysis, recombinant expression of N-terminally His-tagged wild-type and truncated mutant enzymes in Escherichia coli [Boonen 2014]
Purification in Acidomyces acidophilus: recombinant N-terminally His-tagged wild-type and truncated mutant enzymes from Escherichia coli by immobilized metal affinity chromatography first under denaturing conditions and second as renaturation step by metal affinity chromatography under native conditions [Boonen 2014]
Names used in Acidomyces acidophilus: MCO1 [Boonen 2014]; multicopper oxidase 1 [Boonen 2014]

References:
[Starcher 1966] Starcher, B.; Hill, C.H. Isolation and characterization of induced ceruloplasmin from chicken serum (1966), Biochim. Biophys. Acta, 127, 400-406.
[Mukasa 1967] Mukasa, H.; Kaya, T.; Sato, T. Comparative study on enzymatic activity of two forms of porcine caeruloplasmin (1967), J. Biochem., 61, 485-490.
[Nakagawa 1972] Nakagawa, O. Purification and properties of crystalline human ceruloplasmin (1972), Int. J. Pept. Protein Res., 4, 385-394.
[Frieden 1976] Frieden, E.; Hsieh, H.S. Ceruloplasmin: the copper transport protein with essential oxidase activity (1976), Adv. Enzymol. Relat. Areas Mol. Biol., 44, 187-236.
[Calabrese 1981] Calabrese, L.; Malatesta, F.; Barra, D. Purification and properties of bovine caeruloplasmin (1981), Biochem. J., 199, 667-673.
[Dooley 1981] Dooley, D.M.; Cote, C.E.; Coolbaugh, T.S.; Jenkins, P.L. Characterization of bovine ceruloplasmin (1981), FEBS Lett., 131, 363-365.
[Disilvestro 1985] Disilvestro, R.A.; Harris, E.D. Purification and partial characterization of ceruloplasmin from chicken serum (1985), Arch. Biochem. Biophys., 241, 438-446.
[Calabrese 1988] Calabrese, L.; Carbonaro, M.; Musci, G. Chicken ceruloplasmin. Evidence in support of a trinuclear cluster involving type 2 and 3 copper centers (1988), J. Biol. Chem., 263, 6480-6483.
[Hilewicz-Grabska 1988] Hilewicz-Grabska, M.; Zgirski, A.; Krajewski, T.; Plonka, A. Purification and partial characterization of goose ceruloplasmin (1988), Arch. Biochem. Biophys., 260, 18-27.
[Kovar 1988] Kovar, J. High performance liquid chromatography and biotechnological application of several oxidoreductases (1988), Acta Biotechnol., 8, 103-110.
[Musci 1990] Musci, G.; Carbonaro, M.; Adriani, A.; Lania, A.; Galtieri, A.; Calabrese, L. Unusual stability properties of a reptilian ceruloplasmin (1990), Arch. Biochem. Biophys., 279, 8-13.
[Musci 1999] Musci, G.; Bellenchi, G.C.; Calabrese, L. The multifunctional oxidase activity of ceruloplasmin as revealed by anion binding studies (1999), Eur. J. Biochem., 265, 589-597.
[Lawson 2009] Lawson, T.L.; Crow, A.; Lewin, A.; Yasmin, S.; Moore, G.R.; Le Brun, N.E. Monitoring the iron status of the ferroxidase center of Escherichia coli bacterioferritin using fluorescence spectroscopy (2009), Biochemistry, 48, 9031-9039.
[Haikarainen 2010a] Haikarainen, T.; Tsou, C.C.; Wu, J.J.; Papageorgiou, A.C. Crystal structures of Streptococcus pyogenes Dpr reveal a dodecameric iron-binding protein with a ferroxidase site (2010), J. Biol. Inorg. Chem., 15, 183-194.
[Haikarainen 2010b] Haikarainen, T.; Tsou, C.C.; Wu, J.J.; Papageorgiou, A.C. Structural characterization and biological implications of di-zinc binding in the ferroxidase center of Streptococcus pyogenes Dpr (2010), Biochem. Biophys. Res. Commun., 398, 361-365.
[Alaleona 2010] Alaleona, F.; Franceschini, S.; Ceci, P.; Ilari, A.; Chiancone, E. Thermosynechococcus elongatus DpsA binds Zn(II) at a unique three histidine-containing ferroxidase center and utilizes O2 as iron oxidant with very high efficiency, unlike the typical Dps proteins (2010), FEBS J., 277, 903-917.
[Ziegler 2011] Ziegler, L.; Terzulli, A.; Gaur, R.; McCarthy, R.; Kosman, D.J. Functional characterization of the ferroxidase, permease high-affinity iron transport complex from Candida albicans (2011), Mol. Microbiol., 81, 473-485.
[Khare 2011] Khare, G.; Gupta, V.; Nangpal, P.; Gupta, R.; Sauter, N.; Tyagi, A. Ferritin structure from Mycobacterium tuberculosis: Comparative study with homologues identifies extended C-terminus involved in ferroxidase activity (2011), PLoS ONE, 6, e18570.
[Boonen 2014] Boonen, F.; Vandamme, A.M.; Etoundi, E.; Pigneur, L.M.; Housen, I. Identification and characterization of a novel multicopper oxidase from Acidomyces acidophilus with ferroxidase activity (2014), Biochimie, 102, 37-46 .
[Brito 2014] Brito, C.; Matias, C.; Gonzalez-Nilo, F.D.; Watt, R.K.; Yevenes, A. The C-terminal regions have an important role in the activity of the ferroxidase center and the stability of Chlorobium tepidum ferritin (2014), Protein J., 33, 211-220 .
[Rowland 2013] Rowland, J.L.; Niederweis, M. A multicopper oxidase is required for copper resistance in Mycobacterium tuberculosis (2013), J. Bacteriol., 195, 3724-3373 .
[Singh 2011] Singh, S.K.; Roberts, S.A.; McDevitt, S.F.; Weichsel, A.; Wildner, G.F.; Grass, G.B.; Rensing, C.; Montfort, W.R. Crystal structures of multicopper oxidase CueO bound to copper(I) and silver(I) functional role of a methionine-rich sequence (2011), J. Biol. Chem., 286, 37849-3757 .